Complex: SEC61 protein-conducting channel complex
Organism: Saccharomyces cerevisiae S288C
Complex Portal accession: CPX-1833
Also called: PCC; Protein translocation channel
Assembly: Heterotrimer

Cotranslational protein conducting channel (PCC) that also assembles with the Sec62-Sec63 complex (CPX-3056) to form the post-translational translocon complex (CPX-3055). Transports secretory proteins across, and inserts integral membrane proteins into, the membrane of the endoplasmic reticulum. The ribosome with an emerging signal sequence is targeted to the membrane by the signal recognition particle (CPX-609) and its receptor. The Sec61 complex acts as a receptor for the ribosome via its cytosolic loops. The alignment of the ribosomal tunnel with a central pore of the PCC allows direct movement of the nascent chain from the ribosomal tunnel exit across or into the membrane. The SEC61 channel appears to be responsible for the transport of glycoproteins. Binds to the oligosaccharyl transferase complex variant 2 (CPX-1639) which selectively glycosylates nascent polypeptide chains in the endoplasmic reticulum.

Properties: Three to four Sec61 heterotrimers assemble into an oligomeric ring with a central aeqeous pore. In cotranslational ER import, the pore diameter varies from 9-15 A in a ribosome-free resting state to 40-60 A in a functional state when associated with the ribosome.

Gene Ontology: signal sequence binding (GO:0005048); SRP-dependent cotranslational protein targeting to membrane, translocation (GO:0006616); Sec61 translocon complex (GO:0005784)

Components:
- SEC61 (Protein transport protein SEC61, UniProt P32915)
- SSS1 (Protein transport protein SSS1, UniProt P35179)
- SBH1 (Protein transport protein SBH1, UniProt P52870)

Evidence: physical interaction evidence used in manual assertion (ECO:0000353); intact:EBI-9352403
References: PMID 20826819